N-acylethanolamine phosphate

SwissLipids class SLM:000782247.
Parent class: N-(fatty acyl)-amine
Formula: C3H5NO5PR
SMILES: N(CCOP([O-])(=O)[O-])C(*)=O
ChEBI: CHEBI:145497
Lipid structures in the class: 1